MtlR regulon
Lactobacillus rhamnosus GG, RegPrecise 3

Biological process: Mannitol utilization
Effector: HPr, phosphocarrier protein; MtlA, mannitol-specific enzyme IICB PTS component
Regulator family: BglG
Regulator locus tag: LGG_02911
Regulog: MtlR - Lactobacillaceae
Regulator type: Transcription factor
Regulation mode: activator
Size: 4 genes in 1 operons
Method: comparative genomics reconstruction; positions are relative to the first gene's start codon

Regulated operons:
Operon mtlA-mtlR-mtlF-mtlD
  Site: TTTGGCACAACTAACTGTGCCAAA at -96 (score 7.2)
  mtlA (LGG_02912): PTS system, mannitol-specific IIB component (EC 2.7.1.69) / PTS system, mannitol-specific IIC component (EC 2.7.1.69)
  mtlR (LGG_02911): Mannitol utilization transcription activator MtlR, BglG family
  mtlF (LGG_02910): PTS system, mannitol-specific IIA component (EC 2.7.1.69)
  mtlD (LGG_02909): Mannitol-1-phosphate 5-dehydrogenase (EC 1.1.1.17)
